Reaction: (9Z)-(13S)-12,13-Epoxyoctadeca-9,11,15-trienoate <-> (15Z)-12-Oxophyto-10,15-dienoate (SABIO-RK)
Pathways: alpha-Linolenic acid metabolism; Biosynthesis of secondary metabolites; Metabolic pathways
KEGG Reaction: R03402